ModelSEED biochemistry: compounds

a cobinamide (cpd43898): formula C48H73CoN11O8R, charge 2; SMILES [*][Co-2]123[N+]4=C5C(C)=C6[NH+]1[C@H]([C@H](CC(N)=O)[C@@]6(C)CCC(=O)NC[C@@H](C)O)[C@]1(C)[N+]2=C(C(C)=C2[N+]3=C(C=C4C(C)(C)[C@@H]5CCC(N)=O)[C@@H](CCC(N)=O)[C@]2(C)CC(N)=O)[C@@H](CCC(N)=O)[C@]1(C)CC(N)=O; MetaCyc CPD-24496; reaction: H2O + a cobinamide <=> 1-Aminopropan-2-ol + an upper-ligand--cobyrate (rxn60678)
a corrin (cpd43900): formula C19H2N4R21, charge 1; SMILES */C1=C2N=C(/C(*)=C3[NH+]=C(/C(*)=C4\NC(*)(C(*)(*)C4(*)*)C4(*)N=C1C(*)(*)C4(*)*)C(*)(*)C\3(*)*)C(*)(*)C/2(*)*; synonyms corrinoid; MetaCyc Corrins
A-cluster (cpd43901): MetaCyc A-Clusters
C-cluster (cpd43902): MetaCyc C-Clusters
a precorrin (cpd43903): MetaCyc Precorrins
an unknown inducer (cpd43904): synonyms unknown inducer; MetaCyc Unknown-Inducers
an [8Fe-7S] cluster (cpd43905): formula H8Fe8R7S9, charge 0; SMILES *[SH]1[Fe]2[SH]3[Fe]([*])([*])[SH]4[Fe]3([*])[SH]2[Fe]42[SH](*)[Fe]34[SH]5[Fe]6([*])[SH]7[Fe]5([*])[S]23[Fe]17[SH]64; synonyms Fe8S7; P-cluster; [8Fe-7S]; a Fe8S7 center; a Fe8S7 cluster; a Fe8S7 iron-sulfur center; a Fe8S7 iron-sulfur cluster; a [8Fe-7S] iron-sulfur center; MetaCyc 8FE-7S
a corrinoid (cpd43906): MetaCyc Corrinoids
a [4Fe-3S] iron-sulfur cluster (cpd43907): synonyms an Fe4-S3 cluster; MetaCyc CPD-17649
a cyclic tetrapyrrole (cpd43909): MetaCyc Cyclic-tetrapyrroles
a pteroate (cpd43910): MetaCyc Pteroates
methanopterin and derivatives (cpd43911): MetaCyc Methanopterines-and-derivatives
a W/Mo-pterin cofactor (cpd43912): MetaCyc Mo-molybdopterin-cofactor
a neopterin (cpd43913): formula C9H11N5O4, charge 0, mass 253.217; SMILES Nc1nc2ncc(C(O)C(O)CO)nc2c(=O)[nH]1; InChIKey BMQYVXCPAOLZOK-UHFFFAOYSA-N; MetaCyc Neopterins
a [cytidylyl molybdenum cofactor chaperone]-cytidylyl molybdenum cofactor (cpd43914): formula C19H22MoN8O16P2RS2, charge -2; SMILES *[O][Mo]1(=[O])(=[O])[S]C2=C([S]1)[C@@H]1Nc3c(nc(N)[nH]c3=O)N[C@@H]1O[C@@H]2COP(=O)([O-])OP(=O)([O-])OC[C@H]1O[C@@H](n2ccc(N)nc2=O)[C@H](O)[C@@H]1O; synonyms an [MCD cofactor chaperone]-MCD; MetaCyc Loaded-MCD-Chaperones; reaction: L-Cysteine + Donor-H2 + a [cytidylyl molybdenum cofactor chaperone]-cytidylyl molybdenum cofactor <=> H2O + L-Alanine + Acceptor + a [cytidylyl molybdenum cofactor chaperone]-cytidylyl molybdenum cofactor (sulfo-dioxo) (rxn57470)
a tetrahydroneopterin (cpd43915): formula C9H15N5O4, charge 0, mass 257.249; SMILES Nc1nc2c(c(=O)[nH]1)N[C@@H](C(O)C(O)CO)CN2; InChIKey XHIXPVCTDRNTTC-NDRTZFFLSA-N; MetaCyc Tetrahydroneopterins
a tetrahydropterin (cpd43916): MetaCyc Tetrahydropterins
cyclic polypyrrole (cpd43918): MetaCyc Cyclic-polypyrroles
a bilin (cpd43920): synonyms a bilane; a bile pigment; MetaCyc Bilins
a 6,7-dihydrobiopterin (cpd43921): formula C9H13N5O3, charge 0, mass 239.233; SMILES CC(O)C(O)C1CN=c2nc(N)[nH]c(=O)c2=N1; InChIKey ZHQJVZLJDXWFFX-UHFFFAOYSA-N; synonyms a q-dihydrobiopterin; a quinoid dihydrobiopterin; MetaCyc 6-7-Dihydrobiopterins
a 7,8-dihydroneopterin (cpd43922): formula C9H13N5O4, charge 0, mass 255.233; SMILES Nc1nc2c(c(=O)[nH]1)NC(C(=O)C(O)CO)CN2; InChIKey VFVVPBBLCNJQRK-UHFFFAOYSA-N; synonyms a 2-amino-4-hydroxy-6-(1,2,3-trihydroxypropyl)-7,8-dihydropteridine; MetaCyc 7-8-Dihydroneopterins
an iso-alpha bitter acid (cpd43924): formula C17H21O5R, charge 0; SMILES *C(=O)C1C(=O)C(CC=C(C)C)[C@](O)(C(=O)C=CC(C)C)C1=O; MetaCyc Iso-Alpha-Bitter-Acids
a butenolide (cpd43925): MetaCyc Butenolides
a 1-benzopyran (cpd43926): formula C9H3OR7, charge 0; SMILES *c1c(*)c(*)c2c(c1*)OC(*)C(*)C2*; MetaCyc 1-Benzopyrans
a 2-benzopyran (cpd43927): formula C9H3OR7, charge 0; SMILES *c1c(*)c(*)c2c(c1*)C(*)OC(*)C2*; MetaCyc 2-Benzopyrans
an aspidosperma-type monoterpenoid indole alkaloid (cpd43928): MetaCyc Aspidosperma-MIAs
a corynanthe-type monoterpenoid indole alkaloid (cpd43929): MetaCyc Corynanthe-MIAs
an iboga-type monoterpenoid indole alkaloid (cpd43930): MetaCyc Iboga-MIAs
a monoterpenoid indole alkaloid (cpd43931): synonyms a secologanin-tryptamine alkaloid; MetaCyc Monoterpenoid-Indole-Alkaloids
a notoamide (cpd43932): MetaCyc Notoamides
a brevianamide (cpd43933): MetaCyc Brevianamides
a paraherquamide (cpd43934): MetaCyc Paraherquamides
an aldoxime (cpd43935): formula CH3NOR, charge 1; SMILES */C=[NH+]\O; MetaCyc Aldoxime
a chrysogenamide (cpd43936): MetaCyc Chrysogenamides
a stephacidin (cpd43937): MetaCyc Stephacidins
a malbrancheamide (cpd43938): MetaCyc Malbrancheamides
a bisindole alkaloid (cpd43939): MetaCyc Bisindole-Alkaloids
a ketoxime (cpd43940): formula CH2NOR2, charge 1; SMILES *C(*)=[NH+]O; MetaCyc Ketoximes
a terpenoid indole alkaloid (cpd43941): MetaCyc Terpenoid-Indole-Alkaloids
a strigolactone (cpd43942): MetaCyc Strigolactones
a cytokinin (cpd43943): MetaCyc Cytokinins
abscisic acid (cpd43944): MetaCyc Abscisic-Acid
an auxin (cpd43945): MetaCyc Auxins
a jasmonate or derivative (cpd43946): formula C11H14O3R, charge -1; SMILES *C/C=C\CC1C(=O)CCC1CC(=O)[O-]; MetaCyc Jasmonates
an indole-phytoalexin (cpd43947): MetaCyc Indole-Phytoalexins
an oryzalexin (cpd43948): MetaCyc Oryzalexins
an alpha-L-arabinoside (cpd43950): formula C5H9O5R, charge 0; SMILES *O[C@@H]1OC[C@H](O)[C@H](O)[C@H]1O; MetaCyc Alpha-L-Arabinosides
a 4,2'-dihydroxyisoflavan (cpd43951): formula C15H5O3R9, charge 0; SMILES *c1c(*)c(*)c(C2C(*)Oc3c(*)c(*)c(*)c(*)c3C2O)c(O)c1*; MetaCyc 4-2prime-dihydroxyisoflavans
a chlorophyll a (cpd43952): formula C35H33MgN4O5R, charge 0; SMILES *OC(=O)CC[C@@H]1C2=C3c4c(c(C)c5[n]4[Mg]46<-[N]7=C(C=c8c(C=C)c(C)c([n]84)=CC(=[N]->62)[C@H]1C)C(C)=C(CC)C7=C5)C(=O)C3C(=O)OC; MetaCyc CPD-18899
equol (cpd43953): formula C15H14O3, charge 0, mass 242.274; SMILES Oc1ccc(C2COc3cc(O)ccc3C2)cc1; InChIKey ADFCQWZHKCXPAJ-UHFFFAOYSA-N; MetaCyc CPD-24424
an isoflavanone (cpd43954): formula C15H2O2R10, charge 0; SMILES *c1c(*)c(*)c(C2C(=O)c3c(*)c(*)c(*)c(*)c3OC2*)c(*)c1*; MetaCyc Isoflavanones
a cobalt-corrinoid hexaamide (cpd43955): MetaCyc Cobalt-corrinoid-hexaamides
dihydroglycitein (cpd43956): formula C16H14O5, charge 0, mass 286.284; SMILES COc1cc2c(cc1O)OCC(c1ccc(O)cc1)C2=O; InChIKey HEZSALBPROZVOO-UHFFFAOYSA-N; MetaCyc CPD-24417
a bacteriochlorophyll f (cpd43957): formula C48H53MgN4O5R3, charge 0; SMILES *Cc1c2c3[n]4c1=CC1=[N]5->[Mg]46<-[N]4=C(C=3CC2=O)[C@@H](CCC(=O)OC/C=C(\C)CC/C=C(\C)CCC=C(C)C)[C@H](C)C4=Cc2c(C)c(C(C)O)c([n]26)C=C5C(C=O)=C1CC(*)*; MetaCyc Bacteriochlorophyll-f
a tetrahydropyridine (cpd43958): MetaCyc Tetrahydropyridines
an upper-ligand--cobyrate (cpd43959): formula C45H65CoN10O8R, charge 1; SMILES [*][Co-2]123[N+]4=C5C(C)=C6[NH+]1[C@H]([C@H](CC(N)=O)[C@@]6(C)CCC(=O)[O-])[C@]1(C)[N+]2=C(C(C)=C2[N+]3=C(C=C4C(C)(C)[C@@H]5CCC(N)=O)[C@@H](CCC(N)=O)[C@]2(C)CC(N)=O)[C@@H](CCC(N)=O)[C@]1(C)CC(N)=O; MetaCyc CPD-24510; reaction: H2O + a cobinamide <=> 1-Aminopropan-2-ol + an upper-ligand--cobyrate (rxn60678)
a cobinamide phosphate (cpd43960): formula C48H72CoN11O11PR, charge 0; SMILES [*][Co-2]123[N+]4=C5C(C)=C6[NH+]1[C@H]([C@H](CC(N)=O)[C@@]6(C)CCC(=O)NC[C@@H](C)OP(=O)([O-])[O-])[C@]1(C)[N+]2=C(C(C)=C2[N+]3=C(C=C4C(C)(C)[C@@H]5CCC(N)=O)[C@@H](CCC(N)=O)[C@]2(C)CC(N)=O)[C@@H](CCC(N)=O)[C@]1(C)CC(N)=O; synonyms a cobinamide-P; MetaCyc CPD-24498
a bacteriochlorophyll a (cpd43961): formula C53H69MgN4O6R, charge 0; SMILES *[C@H]1C2=Cc3c(C)c4c5[n]3[Mg]36<-[N]7=C(C=c8c(C)c(C(C)=O)c([n]83)=CC(=[N]->62)[C@@H]1C)[C@@H](C)[C@H](CCC(=O)OC/C=C(\C)CCC[C@H](C)CCC[C@H](C)CCCC(C)C)C7=C5C(C(=O)OC)C4=O; MetaCyc Bacteriochlorophyll-a
a cobinamide phosphate (cpd43962): formula C48H72CoN11O11PR, charge 0; SMILES [*][Co-2]123[N+]4=C5C(C)=C6[NH+]1[C@H]([C@H](CC(N)=O)[C@@]6(C)CCC(=O)NC[C@@H](C)OP(=O)([O-])[O-])[C@]1(C)[N+]2=C(C(C)=C2[N+]3=C(C=C4C(C)(C)[C@@H]5CCC(N)=O)[C@@H](CCC(N)=O)[C@]2(C)CC(N)=O)[C@@H](CCC(N)=O)[C@]1(C)CC(N)=O; MetaCyc CPD-24509; reaction: H2O + a cobamide <=> H+ + a cobinamide phosphate + a cobamide lower ligand ribotide (rxn59906)
an aliphatic (R)-hydroxynitrile (cpd43963): formula C2H2NOR, charge 0; SMILES *[C@@H](O)C#N; MetaCyc Aliphatic-R-hydroxynitriles
an anthocyanidin 3,7-di-O-beta-D-glucoside (cpd43964): formula C27H28O15R2, charge 0; SMILES *c1cc(-c2[o+]c3cc(O[C@@H]4O[C@H](CO)[C@@H](O)[C@H](O)[C@H]4O)cc([O-])c3cc2O[C@@H]2O[C@H](CO)[C@@H](O)[C@H](O)[C@H]2O)cc(*)c1O; synonyms an anthocyanidin-3,7-diglucoside; MetaCyc Anthocyanidin-3-7-diglucosides
toluate (cpd43965): synonyms toluic acid; MetaCyc toluates
a purine in DNA (cpd43967): formula C10H9N4O9P2R4, charge -1; SMILES *OP(=O)([O-])OC[C@H]1O[C@@H](n2cnc3c(*)[nH+]c(*)nc32)C[C@@H]1OP(=O)([O-])O*; synonyms a DNA purine; MetaCyc DNA-purines
a nucleobase within mRNA (cpd43968): MetaCyc Nucleobases-in-mRNA
a nucleobase within rRNA (cpd43969): MetaCyc Nucleobases-in-rRNA
a nucleobase within tRNA (cpd43970): MetaCyc Nucleobases-in-tRNA
an indole alkaloid (cpd43971): MetaCyc Indole-Alkaloids
a capsaicinoid (cpd43972): formula C11H14NO3R, charge 0; SMILES *CCC(=O)NCc1ccc(O)c(OC)c1; MetaCyc Capsaicinoids
a glycoalkaloid (cpd43973): MetaCyc Glycoalkaloids
an asperlicin (cpd43974): MetaCyc Asperlicins
a hapalindole-type alkaloid (cpd43975): MetaCyc Hapalindoles-Types
a modified menaquinol (cpd43976): MetaCyc Modified-Menaquinols
a dihydromenaquinol (cpd43977): MetaCyc Dihydromenaquinols
a pterin (cpd43978): formula C6H4N5OR, charge 0; SMILES *c1cnc2nc(N)[nH]c(=O)c2n1; MetaCyc Pterins
a benzopteridine (cpd43979): MetaCyc Benzopteridines
a 7,8-dihydropteridine (cpd43980): formula C9H12N5O3R, charge 0; SMILES *CC(O)C(=O)C1CNc2nc(N)[nH]c(=O)c2N1; MetaCyc 78-Dihydropteridines; reaction: Dihydropteridine <=> a 7,8-dihydropteridine (rxn60108)
an ipsdienol (cpd43981): formula C10H16O, charge 0, mass 152.236; SMILES C=CC(=C)CC(O)C=C(C)C; InChIKey NHMKYUHMPXBMFI-UHFFFAOYSA-N; synonyms 2-methyl-6-methylene-2,7-octadien-4-ol; 2-methyl-6-methyleneocta-2,7-dien-4-ol; 2-methyl-6-methylideneocta-2,7-dien-4-ol; MetaCyc CPD-15939
a furan (cpd43982): MetaCyc Furans
a dibenzodioxine (cpd43983): MetaCyc Dibenzodioxines
a benzopyran (cpd43984): MetaCyc Benzopyrans
a carveol (cpd43985): formula C10H16O, charge 0, mass 152.236; SMILES C=C(C)C1CC=C(C)C(O)C1; InChIKey BAVONGHXFVOKBV-UHFFFAOYSA-N; MetaCyc Carveols
a quinoline-type monoterpenoid indole alkaloid (cpd43986): MetaCyc Quinoline-MIAs
a quinolone (cpd43987): synonyms a quinolinone; MetaCyc Quinolones
a benzodiazepine alkaloid (cpd43988): MetaCyc Benzodiazepine-Alkaloids
a diazole (cpd43989): MetaCyc a-diazole
a flavonol derivative (cpd43990): MetaCyc Flavonol-Derivatives
a carbazole (cpd43991): MetaCyc Carbazoles
an organic heterobicyclic compound (cpd43992): MetaCyc Organic-heterobicyclic-compounds
an organic heterotetracyclic compound (cpd43993): MetaCyc Organic-heteroptetracyclic-compounds
a depsidone (cpd43994): MetaCyc Depsidones
an organic heterotricyclic compound (cpd43995): MetaCyc Organic-heterotricyclic-compounds
an ether (cpd43996): formula OR2, charge 0; SMILES *O*; MetaCyc Ethers
a cannabinoid (cpd43997): MetaCyc CANNABINOIDS
a benzylacyclouridine (cpd43998): formula C14H12N2O3R4, charge 0; SMILES *CC(*)OC(*)n1cc(Cc2cccc(*)c2)c(=O)[nH]c1=O; MetaCyc Benzylacylouridines
a phenylpropanoid (cpd43999): MetaCyc Phenylpropanoids
an aromatic ether (cpd44000): MetaCyc Aromatic-Ethers
a uracil analogue (cpd44001): MetaCyc Uracil-Analogues
a benzene (cpd44002): MetaCyc Benzenes
a phenylethanoid (cpd44003): MetaCyc Phenylethanoids
a CDP-sugar (cpd44004): formula C9H12N3O11P2R, charge -2; SMILES *OP(=O)([O-])OP(=O)([O-])OC[C@H]1O[C@@H](n2ccc(N)nc2=O)[C@H](O)[C@@H]1O; MetaCyc CDP-SUGARS
a dTDP-sugar (cpd44005): formula C10H13N2O11P2R, charge -2; SMILES *OP(=O)([O-])OP(=O)([O-])OC[C@H]1O[C@@H](n2cc(C)c(=O)[nH]c2=O)C[C@@H]1O; MetaCyc DTDP-SUGARS
a pyridazine (cpd44006): MetaCyc CPD-24799
a pyrazine (cpd44007): MetaCyc Pyrazines
a nucleobase within RNA (cpd44009): MetaCyc Nucleobases-in-RNA